# Ampicillin benzathine
KEGG drug D07570
Also called: Durapen (TN)

[Properties]
- Formula: (C16H19N3O4S)2. C16H20N2
- Exact mass: 938.3819
- Mol weight: 939.16

[Efficacy]
- Antibacterial, Cell wall biosynthesis inhibitor

[Targets]
- penicillin binding protein

[Pathways of the targets]
- Peptidoglycan biosynthesis (ko00550)

[Interactions]
- Drug interaction

[Class]
- Antibacterial
- DG01710  beta-Lactam antibiotic
- DG01713  Penicillin skeleton group
- DG01480  Penicillin
- DG01780  Extended spectrum penicillin

[Classification]
- Anatomical Therapeutic Chemical (ATC) classification > J ANTIINFECTIVES FOR SYSTEMIC USE > J01 ANTIBACTERIALS FOR SYSTEMIC USE > J01C BETA-LACTAM ANTIBACTERIALS, PENICILLINS > J01CA Penicillins with extended spectrum > J01CA01 Ampicillin
- Anatomical Therapeutic Chemical (ATC) classification > S SENSORY ORGANS > S01 OPHTHALMOLOGICALS > S01A ANTIINFECTIVES > S01AA Antibiotics > S01AA19 Ampicillin
- Drug groups > Antibacterial > DG01710  beta-Lactam antibiotic > DG01713  Penicillin skeleton group > DG01480  Penicillin > DG00517  Ampicillin
- Drug groups > Antibacterial > DG01780  Extended spectrum penicillin > DG00517  Ampicillin
- Antimicrobials > Antibacterials > Cell wall biosynthesis inhibitor, beta-lactam > Extended spectrum penicillin

[Comment]
- ATC code: J01CA01 S01AA19
- Chemical structure group: DG00517
- Product (DG00517): D01251<JP/US> D02119<JP/US>

[Cross-references]
- CAS: 33276-75-4
- PubChem: 51091889
- LigandBox: D07570
- NIKKAJI: J321.646B
